Cobl (MGI:MGI:105056)
Organism: Mus musculus
Type: Gene Ontology causal activity model

Annotated activities:
- Cobl acts causally upstream of or within neural tube closure [genetic interaction: PMID 14512015]